Wnt signaling pathways
Targeting Wnt-driven metabolic adaptations in cancer: integrating glycolysis, glutaminolysis, IDO1-mediated immune evasion, and therapeutic delivery strategies. Eric Flores-Hernández, et al. Front Cell Dev Biol. 2025;13(NA). PMC12411565, F1

Wnt signaling pathways. (A) Canonical Wnt signaling pathway: In the absence of Wnt ligands, β-catenin is targeted for degradation by a destruction complex composed of Axin, APC, CK1α, and GSK3β. This complex phosphorylates β-catenin, marking it for ubiquitination by the β-TrCP E3 ligase and subsequent proteasomal degradation. As a result, β-catenin levels remain low in the cytoplasm, and TCF/LEF transcription factors are bound to corepressors, preventing Wnt target gene expression. Upon Wnt ligand binding to Frizzled (Fz) receptors and co-receptors LRP5/6, Dishevelled (DVL) is recruited to the membrane complex, leading to inhibition of GSK3β and stabilization of β-catenin. Accumulated β-catenin translocates into the nucleus, where it displaces co-repressors and interacts with TCF/LEF to drive transcription of Wnt-responsive genes such as MYC, Cyclin D1, VEGF, EGFR, Claudin, IL-6, and SOX2. (B) Non-canonical Wnt/Planar Cell Polarity (PCP) Pathway: This β-catenin–independent pathway regulates cytoskeletal organization and cell polarity. Wnt ligands such as Wnt5a engage Fz receptors and ROR1/2 or RYK co-receptors, activating DVL and downstream small GTPases like Cdc42, Rac1, and RhoA. Rac1 activates JNK signaling, promoting actin remodeling and transcription via AP-1 and c-Jun. RhoA activates ROCK (Rho-associated kinase), contributing to cytoskeletal dynamics and potentially transcriptional regulation. (C) Non-canonical Wnt/Calcium (Ca2+) Pathway: This pathway is triggered by Wnt ligands such as Wnt5a, Wnt11, or Wnt4, which bind Fz or ROR receptors and activate heterotrimeric G proteins. These in turn stimulate phospholipase C (PLC), leading to hydrolysis of PIP2 into IP3 and DAG. IP3 induces Ca2+ release from the endoplasmic reticulum, which activates CaMKII and calcineurin. Calcineurin dephosphorylates NFAT, promoting its nuclear import and transcriptional activity. DAG activates PKC, which influences other transcription factors including CREB and NF-κB, contributing to diverse cellular responses such as motility, differentiation, and inflammation

Automatic matches of the figure's words to Homo sapiens gene names (unchecked): APC, CTNNB1, ROR2, RAC1, CDC42, RHOA, MYC, SOX2, EGFR
